# Degradation of aromatic compounds (part 2 of 3)
KEGG reference pathway map01220

Catechol ortho-cleavage, catechol => 3-oxoadipate (module M00568):
Step 4: 2-Oxo-2,3-dihydrofuran-5-acetate => 3-Oxoadipate. Reaction R02991: 2-Oxo-2,3-dihydrofuran-5-acetate + H2O <=> 3-Oxoadipate [EC 3.1.1.24]. Catalysed by 3-oxoadipate enol-lactonase (pcaD, K01055); 3-oxoadipate enol-lactonase / 4-carboxymuconolactone decarboxylase (pcaL, K14727).

Carbazole degradation, carbazole => 2-oxopent-4-enoate + anthranilate (module M00544):
Step 1: Carbazole => 2'-Aminobiphenyl-2,3-diol. Reaction R05414: Carbazole + Oxygen + NADH + H+ <=> 2'-Aminobiphenyl-2,3-diol + NAD+ [EC 1.14.12.22]. Catalysed by carbazole 1,9a-dioxygenase (carAa, K15751); carbazole 1,9a-dioxygenase ferredoxin component (carAc, K15752); carbazole 1,9a-dioxygenase ferredoxin reductase component (carAd, K15753). Alternatively: Reaction R09512: Carbazole + NADPH + H+ + Oxygen <=> 2'-Aminobiphenyl-2,3-diol + NADP+ [EC 1.14.12.22]. Catalysed by carbazole 1,9a-dioxygenase (carAa, K15751); carbazole 1,9a-dioxygenase ferredoxin component (carAc, K15752); carbazole 1,9a-dioxygenase ferredoxin reductase component (carAd, K15753).
Step 2: 2'-Aminobiphenyl-2,3-diol => 2-Hydroxy-6-oxo-(2'-aminophenyl)-hexa-2,4-dienoate. Reaction R05415: 2'-Aminobiphenyl-2,3-diol + Oxygen <=> 2-Hydroxy-6-oxo-(2'-aminophenyl)-hexa-2,4-dienoate [EC 1.13.11.-]. Catalysed by 2'-aminobiphenyl-2,3-diol 1,2-dioxygenase, small subunit (carBa, K15754); 2'-aminobiphenyl-2,3-diol 1,2-dioxygenase, large subunit (carBb, K15755).
Step 3: 2-Hydroxy-6-oxo-(2'-aminophenyl)-hexa-2,4-dienoate => 2-Hydroxy-2,4-pentadienoate + Anthranilate. Reaction R05365: 2-Hydroxy-6-oxo-(2'-aminophenyl)-hexa-2,4-dienoate + H2O <=> 2-Hydroxy-2,4-pentadienoate + Anthranilate [EC 3.7.1.13]. Catalysed by 2-hydroxy-6-oxo-6-(2'-aminophenyl)hexa-2,4-dienoate hydrolase (carC, K15756).

Cymene degradation, p-cymene => p-cumate (module M00419):
Step 1: p-Cymene => p-Cumic alcohol. Reaction R05266: p-Cymene + Oxygen + 2 Reduced ferredoxin + 2 H+ <=> p-Cumic alcohol + 2 Oxidized ferredoxin + H2O [EC 1.14.15.25]. Catalysed by p-cymene methyl-monooxygenase (cymAa, K10616); p-cymene methyl-monooxygenase electron transfer component (cymAb, K18293).
Step 2: p-Cumic alcohol => 4-Isopropylbenzaldehyde. Reaction R05232: p-Cumic alcohol + NAD+ <=> 4-Isopropylbenzaldehyde + NADH + H+. Catalysed by p-cumic alcohol dehydrogenase (cymB, K10617).
Step 3: 4-Isopropylbenzaldehyde => p-Cumate. Reaction R05235: 4-Isopropylbenzaldehyde + NAD+ + H2O <=> p-Cumate + NADH + H+ [EC 1.2.1.29]. Catalysed by p-cumic aldehyde dehydrogenase (cymC, K10618).

Toluene degradation, toluene => benzoate (module M00538):
Step 1: Toluene => Benzyl alcohol. Reaction R02550: Benzyl alcohol + 2 Oxidized ferredoxin + H2O <=> Toluene + Oxygen + 2 Reduced ferredoxin + 2 H+ [EC 1.14.15.26, 1.14.13.-]. Catalysed by toluene methyl-monooxygenase (xylM, K15757); toluene methyl-monooxygenase electron transfer component (xylA, K15758); toluene monooxygenase system protein A (tmoA, tbuA1, K15760); toluene monooxygenase system protein B (tmoB, tbuU, K15761); toluene monooxygenase system ferredoxin subunit (tmoC, tbuB, K15762); toluene monooxygenase system protein D (tmoD, tbuV, K15763); toluene monooxygenase system protein E (tmoE, tbuA2, K15764); toluene monooxygenase electron transfer component (tmoF, tbuC, K15765).
Step 2: Benzyl alcohol => Benzaldehyde. Reaction R01763: Benzyl alcohol + NAD+ <=> Benzaldehyde + NADH + H+ [EC 1.1.1.90]. Catalysed by aryl-alcohol dehydrogenase (K00055).
Step 3: Benzaldehyde => Benzoate. Reaction R01419: Benzaldehyde + NAD+ + H2O <=> Benzoate + NADH + H+ [EC 1.2.1.28]. Catalysed by benzaldehyde dehydrogenase (NAD) (xylC, K00141).

Benzene degradation, benzene => catechol (module M00548):
Step 1: Benzene => Phenol. Reaction R10042: Benzene + Oxygen + NADH + H+ <=> Phenol + NAD+ + H2O [EC 1.14.13.244]. Catalysed by phenol/toluene 2-monooxygenase (NADH) P3/A3 (dmpN, poxD, K16242); phenol/toluene 2-monooxygenase (NADH) P1/A1 (dmpL, poxB, K16243); phenol/toluene 2-monooxygenase (NADH) P2/A2 (dmpM, poxC, K16244); phenol/toluene 2-monooxygenase (NADH) P4/A4 (dmpO, poxE, K16245); phenol/toluene 2-monooxygenase (NADH) P5/A5 (dmpP, poxF, K16246); phenol/toluene 2-monooxygenase (NADH) P0/A0 (dmpK, poxA, K16249).
Step 2: Phenol => Catechol. Reaction R10043: Phenol + Oxygen + NADH + H+ <=> Catechol + NAD+ + H2O [EC 1.14.13.244]. Catalysed by phenol/toluene 2-monooxygenase (NADH) P3/A3 (dmpN, poxD, K16242); phenol/toluene 2-monooxygenase (NADH) P1/A1 (dmpL, poxB, K16243); phenol/toluene 2-monooxygenase (NADH) P2/A2 (dmpM, poxC, K16244); phenol/toluene 2-monooxygenase (NADH) P4/A4 (dmpO, poxE, K16245); phenol/toluene 2-monooxygenase (NADH) P5/A5 (dmpP, poxF, K16246); phenol/toluene 2-monooxygenase (NADH) P0/A0 (dmpK, poxA, K16249).

Terephthalate degradation, terephthalate => 3,4-dihydroxybenzoate (module M00624):
Step 1: Terephthalate => (3S,4R)-3,4-Dihydroxycyclohexa-1,5-diene-1,4-dicarboxylate. Reaction R05148: Terephthalate + Oxygen + NADH + H+ <=> (3S,4R)-3,4-Dihydroxycyclohexa-1,5-diene-1,4-dicarboxylate + NAD+ [EC 1.14.12.15]. Catalysed by terephthalate 1,2-dioxygenase oxygenase component alpha subunit (tphA2, K18074); terephthalate 1,2-dioxygenase oxygenase component beta subunit (tphA3, K18075); terephthalate 1,2-dioxygenase reductase component (tphA1, K18077).
Step 2: (3S,4R)-3,4-Dihydroxycyclohexa-1,5-diene-1,4-dicarboxylate => 3,4-Dihydroxybenzoate. Reaction R01633: (3S,4R)-3,4-Dihydroxycyclohexa-1,5-diene-1,4-dicarboxylate + NAD+ <=> 3,4-Dihydroxybenzoate + CO2 + NADH + H+ [EC 1.3.1.53]. Catalysed by 1,2-dihydroxy-3,5-cyclohexadiene-1,4-dicarboxylate dehydrogenase (tphB, K18076).

Benzoate degradation, cyclohexanecarboxylic acid =>pimeloyl-CoA (module M00540):
Step 1: Cyclohexane-1-carboxylate => Cyclohexane-1-carbonyl-CoA. Reaction R05620: Cyclohexane-1-carboxylate + CoA + ATP <=> Cyclohexane-1-carbonyl-CoA + AMP + Diphosphate [EC 6.2.1.-]. Catalysed by cyclohexanecarboxylate-CoA ligase (aliA, K04116).
Step 2: Cyclohexane-1-carbonyl-CoA => Cyclohex-1-ene-1-carbonyl-CoA. Reaction R05619: Cyclohexane-1-carbonyl-CoA + Acceptor <=> Cyclohex-1-ene-1-carbonyl-CoA + Reduced acceptor [EC 1.3.-.-]. Catalysed by cyclohexanecarboxyl-CoA dehydrogenase (aliB, K04117).
Step 3: Cyclohex-1-ene-1-carbonyl-CoA => 2-Hydroxycyclohexane-1-carbonyl-CoA. Reaction R05600: Cyclohex-1-ene-1-carbonyl-CoA + H2O <=> 2-Hydroxycyclohexane-1-carbonyl-CoA [EC 4.2.1.-]. Catalysed by cyclohex-1-ene-1-carboxyl-CoA hydratase (badK, K07534).
Step 4: 2-Hydroxycyclohexane-1-carbonyl-CoA => 2-Oxocyclohexane-1-carbonyl-CoA. Reaction R05582: 2-Hydroxycyclohexane-1-carbonyl-CoA + NAD+ <=> 2-Oxocyclohexane-1-carbonyl-CoA + NADH + H+ [EC 1.1.1.-]. Catalysed by 2-hydroxycyclohexanecarboxyl-CoA dehydrogenase (badH, K07535).
Step 5: 2-Oxocyclohexane-1-carbonyl-CoA => Pimeloyl-CoA. Reaction R05592: 2-Oxocyclohexane-1-carbonyl-CoA + H2O <=> Pimeloyl-CoA [EC 3.1.2.-]. Catalysed by 2-ketocyclohexanecarboxyl-CoA hydrolase (badI, K07536).

Phthalate degradation, phthalate => protocatechuate (module M00623):
Step 1: Phthalate => cis-4,5-Dihydroxycyclohexa-1(6),2-diene-1,2-dicarboxylate. Reaction R03630: Phthalate + Oxygen + NADH + H+ <=> cis-4,5-Dihydroxycyclohexa-1(6),2-diene-1,2-dicarboxylate + NAD+ [EC 1.14.12.7]. Catalysed by phthalate 4,5-dioxygenase (pht3, K18068); phthalate 4,5-dioxygenase reductase component (pht2, K18069).
Step 2: cis-4,5-Dihydroxycyclohexa-1(6),2-diene-1,2-dicarboxylate => 4,5-Dihydroxyphthalate. Reaction R05275: cis-4,5-Dihydroxycyclohexa-1(6),2-diene-1,2-dicarboxylate + NAD+ <=> 4,5-Dihydroxyphthalate + NADH + H+ [EC 1.3.1.64]. Catalysed by phthalate 4,5-cis-dihydrodiol dehydrogenase (pht4, K18067).
Step 3: 4,5-Dihydroxyphthalate => 3,4-Dihydroxybenzoate. Reaction R01635: 4,5-Dihydroxyphthalate <=> 3,4-Dihydroxybenzoate + CO2 [EC 4.1.1.55]. Catalysed by 4,5-dihydroxyphthalate decarboxylase (pht5, K04102).

Phthalate degradation, phthalate => protocatechuate (module M00636):
Step 1: Phthalate => Phthalate 3,4-cis-dihydrodiol. Reaction R09227: Phthalate + Oxygen + NADH + H+ <=> Phthalate 3,4-cis-dihydrodiol + NAD+ [EC 1.14.12.-]. Catalysed by phthalate 3,4-dioxygenase subunit alpha (phtAa, K18251); phthalate 3,4-dioxygenase subunit beta (phtAb, K18252); phthalate 3,4-dioxygenase ferredoxin component (phtAc, K18253); phthalate 3,4-dioxygenase ferredoxin reductase component (phtAd, K18254).
Step 2: Phthalate 3,4-cis-dihydrodiol => 3,4-Dihydroxyphthalate. Reaction R09228: Phthalate 3,4-cis-dihydrodiol + NAD+ <=> 3,4-Dihydroxyphthalate + NADH + H+ [EC 1.3.1.-]. Catalysed by phthalate 3,4-cis-dihydrodiol dehydrogenase (phtB, K18255).
Step 3: 3,4-Dihydroxyphthalate => 3,4-Dihydroxybenzoate. Reaction R01634: 3,4-Dihydroxyphthalate <=> 3,4-Dihydroxybenzoate + CO2 [EC 4.1.1.69]. Catalysed by 3,4-dihydroxyphthalate decarboxylase (phtC, K18256).

Further reactions:
* Succinate + 2-Hydroxy-2,4-pentadienoate => 2-Hydroxy-6-oxonona-2,4-diene-1,9-dioate. Reaction R02603: 2-Hydroxy-2,4-pentadienoate + Succinate <=> 2-Hydroxy-6-oxonona-2,4-diene-1,9-dioate + H2O [EC 3.7.1.14]. Catalysed by 2-hydroxy-6-oxonona-2,4-dienedioate hydrolase (mhpC, K05714).
* 4-Methylcatechol => 3-Methyl-cis,cis-hexadienedioate. Reaction R05299: 4-Methylcatechol + Oxygen <=> 3-Methyl-cis,cis-hexadienedioate [EC 1.13.11.1]. Catalysed by catechol 1,2-dioxygenase (catA, K03381).
* Reaction R09229: 3-Methyl-cis,cis-hexadienedioate <=> 3-Methylmuconolactone [EC 5.5.1.1]. Catalysed by muconate cycloisomerase (catB, K01856).
* Reaction R09225: 3-Methylmuconolactone <=> 4-Methyl-3-oxoadipate-enol-lactone [EC 5.3.3.-, 5.5.1.-].
* Links 4-Methyl-3-oxoadipate-enol-lactone and 4-Methyl-3-oxoadipate. Reaction R09226: 4-Methyl-3-oxoadipate-enol-lactone + H2O <=> 4-Methyl-3-oxoadipate [EC 3.1.1.-].
* trans-Cinnamate => 4-Coumarate. Reaction R02253: trans-Cinnamate + [Reduced NADPH---hemoprotein reductase] + Oxygen <=> 4-Coumarate + [Oxidized NADPH---hemoprotein reductase] + H2O [EC 1.14.14.91]. Catalysed by trans-cinnamate 4-monooxygenase (CYP73A, K00487).
* Reaction R07826: 4-Coumarate <=> Caffeate [EC 1.14.13.-].
* Toluate => cis-1,2-Dihydroxy-4-methylcyclohexa-3,5-diene-1-carboxylate. Reaction R05291: Toluate + Oxygen + NADPH + H+ <=> cis-1,2-Dihydroxy-4-methylcyclohexa-3,5-diene-1-carboxylate + NADP+ [EC 1.14.12.-]. Catalysed by benzoate/toluate 1,2-dioxygenase subunit alpha (benA-xylX, K05549); benzoate/toluate 1,2-dioxygenase subunit beta (benB-xylY, K05550); benzoate/toluate 1,2-dioxygenase reductase component (benC-xylZ, K05784).
* cis-1,2-Dihydroxy-4-methylcyclohexa-3,5-diene-1-carboxylate => 4-Methylcatechol. Reaction R05293: cis-1,2-Dihydroxy-4-methylcyclohexa-3,5-diene-1-carboxylate + NADP+ <=> 4-Methylcatechol + CO2 + NADPH + H+ [EC 1.3.1.67]. Catalysed by dihydroxycyclohexadiene carboxylate dehydrogenase (benD-xylL, K05783).
* Benzoate => 4-Hydroxybenzoate. Reaction R01295: Benzoate + [Reduced NADPH---hemoprotein reductase] + Oxygen <=> 4-Hydroxybenzoate + [Oxidized NADPH---hemoprotein reductase] + H2O [EC 1.14.14.92]. Catalysed by benzoate 4-monooxygenase (CYP53A1, K07824).
* 4-Hydroxybenzoate => 3,4-Dihydroxybenzoate. Reaction R01296: 4-Hydroxybenzoate + Oxygen + NADH + H+ <=> 3,4-Dihydroxybenzoate + NAD+ + H2O [EC 1.14.13.33]. Enzyme: 4-hydroxybenzoate 3-monooxygenase [NAD(P)H].
* 3,4-Dihydroxybenzoate => 3-Carboxy-cis,cis-muconate. Reaction R01631: 3,4-Dihydroxybenzoate + Oxygen <=> 3-Carboxy-cis,cis-muconate [EC 1.13.11.3]. Catalysed by protocatechuate 3,4-dioxygenase, alpha subunit (pcaG, K00448); protocatechuate 3,4-dioxygenase, beta subunit (pcaH, K00449).
* 3-Carboxy-cis,cis-muconate => 2-Carboxy-2,5-dihydro-5-oxofuran-2-acetate. Reaction R03307: 2-Carboxy-2,5-dihydro-5-oxofuran-2-acetate <=> 3-Carboxy-cis,cis-muconate [EC 5.5.1.2]. Catalysed by 3-carboxy-cis,cis-muconate cycloisomerase (pcaB, K01857).
* 2-Carboxy-2,5-dihydro-5-oxofuran-2-acetate => 2-Oxo-2,3-dihydrofuran-5-acetate. Reaction R03470: 2-Carboxy-2,5-dihydro-5-oxofuran-2-acetate <=> 2-Oxo-2,3-dihydrofuran-5-acetate + CO2 [EC 4.1.1.44]. Catalysed by 4-carboxymuconolactone decarboxylase (pcaC, K01607); 3-oxoadipate enol-lactonase / 4-carboxymuconolactone decarboxylase (pcaL, K14727).
* 4-Hydroxybenzoate => 3,4-Dihydroxybenzoate. Reaction R01298: 4-Hydroxybenzoate + Oxygen + NADPH + H+ <=> 3,4-Dihydroxybenzoate + NADP+ + H2O [EC 1.14.13.2, 1.14.13.33]. Catalysed by p-hydroxybenzoate 3-monooxygenase (pobA, K00481).
* 4-Hydroxybenzoate => 4-Hydroxybenzoyl-CoA. Reaction R01300: ATP + 4-Hydroxybenzoate + CoA <=> AMP + Diphosphate + 4-Hydroxybenzoyl-CoA [EC 6.2.1.27]. Catalysed by 4-hydroxybenzoate-CoA ligase (hbaA, K04105).
* 4-Hydroxybenzoyl-CoA => Benzoyl-CoA. Reaction R05316: 4-Hydroxybenzoyl-CoA + Reduced ferredoxin <=> Benzoyl-CoA + Oxidized ferredoxin + H2O [EC 1.1.7.1]. Catalysed by 4-hydroxybenzoyl-CoA reductase subunit gamma (hcrC, hbaB, K04107); 4-hydroxybenzoyl-CoA reductase subunit alpha (hcrA, hbaC, K04108); 4-hydroxybenzoyl-CoA reductase subunit beta (hcrB, hbaD, K04109).
* Reaction R01427: Benzoate <=> 3-Hydroxybenzoate.
* 3-Hydroxybenzoate => 3,4-Dihydroxybenzoate. Reaction R01628: 3-Hydroxybenzoate + Oxygen + NADPH + H+ <=> 3,4-Dihydroxybenzoate + NADP+ + H2O [EC 1.14.13.23]. Catalysed by 3-hydroxybenzoate 4-monooxygenase (mobA, K19065).
* Benzoate => (1R,6S)-1,6-Dihydroxycyclohexa-2,4-diene-1-carboxylate. Reaction R05622: Benzoate + NADPH + H+ + Oxygen <=> (1R,6S)-1,6-Dihydroxycyclohexa-2,4-diene-1-carboxylate + NADP+ [EC 1.14.12.10]. Catalysed by benzoate/toluate 1,2-dioxygenase subunit alpha (benA-xylX, K05549); benzoate/toluate 1,2-dioxygenase subunit beta (benB-xylY, K05550); benzoate/toluate 1,2-dioxygenase reductase component (benC-xylZ, K05784).
* 2,3-Dihydroxytoluene => 2-Hydroxy-6-keto-2,4-heptadienoate. Reaction R04089: 2,3-Dihydroxytoluene + Oxygen <=> 2-Hydroxy-6-keto-2,4-heptadienoate [EC 1.13.11.2, 1.13.11.-]. Catalysed by catechol 2,3-dioxygenase (dmpB, xylE, K00446); catechol 2,3-dioxygenase (catE, K07104); 3-methylcatechol 2,3-dioxygenase (todE, K16270).
* 2-Hydroxy-6-keto-2,4-heptadienoate => Acetate + 2-Hydroxy-2,4-pentadienoate. Reaction R05138: 2-Hydroxy-2,4-pentadienoate + Acetate <=> 2-Hydroxy-6-keto-2,4-heptadienoate + H2O [EC 3.7.1.25]. Catalysed by 2-hydroxy-6-oxohepta-2,4-dienoate hydrolase (todF, K10702).
* Toluene => o-Cresol. Reaction R03560: Toluene + Oxygen + NADH + H+ <=> o-Cresol + NAD+ + H2O [EC 1.14.13.243]. Catalysed by phenol/toluene 2-monooxygenase (NADH) P3/A3 (dmpN, poxD, K16242); phenol/toluene 2-monooxygenase (NADH) P1/A1 (dmpL, poxB, K16243); phenol/toluene 2-monooxygenase (NADH) P2/A2 (dmpM, poxC, K16244); phenol/toluene 2-monooxygenase (NADH) P4/A4 (dmpO, poxE, K16245); phenol/toluene 2-monooxygenase (NADH) P5/A5 (dmpP, poxF, K16246); phenol/toluene 2-monooxygenase (NADH) P0/A0 (dmpK, poxA, K16249).
* o-Cresol => 2,3-Dihydroxytoluene. Reaction R03608: o-Cresol + Oxygen + NADH + H+ <=> 2,3-Dihydroxytoluene + NAD+ + H2O [EC 1.14.13.243]. Catalysed by phenol/toluene 2-monooxygenase (NADH) P3/A3 (dmpN, poxD, K16242); phenol/toluene 2-monooxygenase (NADH) P1/A1 (dmpL, poxB, K16243); phenol/toluene 2-monooxygenase (NADH) P2/A2 (dmpM, poxC, K16244); phenol/toluene 2-monooxygenase (NADH) P4/A4 (dmpO, poxE, K16245); phenol/toluene 2-monooxygenase (NADH) P5/A5 (dmpP, poxF, K16246); phenol/toluene 2-monooxygenase (NADH) P0/A0 (dmpK, poxA, K16249).
* Toluene => 3-Cresol. Reaction R03562: Toluene + Oxygen + NADPH + H+ <=> 3-Cresol + NADP+ + H2O [EC 1.14.13.-]. Catalysed by toluene monooxygenase system protein A (tmoA, tbuA1, K15760); toluene monooxygenase system protein B (tmoB, tbuU, K15761); toluene monooxygenase system ferredoxin subunit (tmoC, tbuB, K15762); toluene monooxygenase system protein D (tmoD, tbuV, K15763); toluene monooxygenase system protein E (tmoE, tbuA2, K15764); toluene monooxygenase electron transfer component (tmoF, tbuC, K15765).
* Links 3-Cresol and 3-Hydroxybenzyl alcohol. Reaction R07665: 3-Cresol + Oxygen + NADH + H+ <=> 3-Hydroxybenzyl alcohol + NAD+ + H2O [EC 1.14.13.-].
* Links 3-Hydroxybenzyl alcohol and 3-Hydroxybenzaldehyde. Reaction R04136: 3-Hydroxybenzyl alcohol + NADP+ <=> 3-Hydroxybenzaldehyde + NADPH + H+ [EC 1.1.1.97]. Enzyme: 3-hydroxybenzyl-alcohol dehydrogenase.
* 3-Hydroxybenzaldehyde => 3-Hydroxybenzoate. Reaction R07666: 3-Hydroxybenzaldehyde + NADP+ + H2O <=> 3-Hydroxybenzoate + NADPH + H+ [EC 1.2.1.7]. Enzyme: benzaldehyde dehydrogenase (NADP+).
* 3-Hydroxybenzaldehyde => 3-Hydroxybenzoate. Reaction R07667: 3-Hydroxybenzaldehyde + NAD+ + H2O <=> 3-Hydroxybenzoate + NADH + H+ [EC 1.2.1.28, 1.2.1.64]. Catalysed by benzaldehyde dehydrogenase (NAD) (xylC, K00141).
* Toluene => 4-Cresol. Reaction R05666: Toluene + NADH + H+ + Oxygen <=> 4-Cresol + NAD+ + H2O [EC 1.14.13.236]. Catalysed by toluene monooxygenase system protein A (tmoA, tbuA1, K15760); toluene monooxygenase system protein B (tmoB, tbuU, K15761); toluene monooxygenase system ferredoxin subunit (tmoC, tbuB, K15762); toluene monooxygenase system protein D (tmoD, tbuV, K15763); toluene monooxygenase system protein E (tmoE, tbuA2, K15764); toluene monooxygenase electron transfer component (tmoF, tbuC, K15765).
* Salicylate => Catechol. Reaction R00818: Salicylate + Oxygen + NADH + H+ <=> Catechol + CO2 + NAD+ + H2O [EC 1.14.13.1]. Catalysed by salicylate hydroxylase (K00480).
* 2-Hydroxy-5-carboxymethylmuconate semialdehyde => 5-Carboxymethyl-2-hydroxymuconate. Reaction R04419: 2-Hydroxy-5-carboxymethylmuconate semialdehyde + NADP+ + H2O <=> 5-Carboxymethyl-2-hydroxymuconate + NADPH + H+ [EC 1.1.1.312]. Catalysed by 2-hydroxy-4-carboxymuconate semialdehyde hemiacetal dehydrogenase (ligC, K10219).
* Phenol => 4-Hydroxybenzoate. Reaction R01238: 4-Hydroxybenzoate <=> Phenol + CO2 [EC 4.1.1.61]. Catalysed by vanillate/4-hydroxybenzoate decarboxylase subunit C (bsdC, K01612); flavin prenyltransferase (ubiX, bsdB, K03186); vanillate/4-hydroxybenzoate decarboxylase subunit D (bsdD, K21759).
* Links Cyclohex-1-ene-1-carbonyl-CoA and Cyclohexa-1,5-diene-1-carbonyl-CoA. Reaction R09252: Cyclohex-1-ene-1-carbonyl-CoA + Electron-transferring flavoprotein <=> Cyclohexa-1,5-diene-1-carbonyl-CoA + Reduced electron-transferring flavoprotein [EC 1.3.8.10]. Enzyme: cyclohex-1-ene-1-carbonyl-CoA dehydrogenase.
* 2-Chlorobenzoate => Catechol. Reaction R01033: 2-Chlorobenzoate + Oxygen + NADH <=> Cl- + Catechol + NAD+ + CO2 [EC 1.14.12.13]. Catalysed by 2-halobenzoate 1,2-dioxygenase large subunit (cbdA, K08686); 2-halobenzoate 1,2-dioxygenase small subunit (cbdB, K20808); 2-halobenzoate 1,2-dioxygenase electron transfer component (cbdC, K20809).
* Methane => Methanol. Reaction R01142: Methane + Oxygen + NADH + H+ <=> Methanol + NAD+ + H2O [EC 1.14.13.25]. Catalysed by methane monooxygenase component A alpha chain (mmoX, K16157); methane monooxygenase component A beta chain (mmoY, K16158); methane monooxygenase component A gamma chain (mmoZ, K16159); methane monooxygenase regulatory protein B (mmoB, K16160); methane monooxygenase component C (mmoC, K16161); methane monooxygenase component D (mmoD, K16162).
* Links 4-Methoxybenzoate and 4-Hydroxybenzoate. Reaction R01306: 4-Methoxybenzoate + Reduced acceptor + Oxygen <=> 4-Hydroxybenzoate + Formaldehyde + Acceptor + H2O [EC 1.14.99.15]. Enzyme: 4-methoxybenzoate monooxygenase (O-demethylating).
* Cyclohexanol => Cyclohexanone. Reaction R02229: Cyclohexanone + NADH + H+ <=> Cyclohexanol + NAD+ [EC 1.1.1.163, 1.1.1.245]. Catalysed by cyclopentanol dehydrogenase (cpnA, K17754); cyclohexanol dehydrogenase (chnA, K19960).
* Cyclohexanone => epsilon-Caprolactone. Reaction R02231: Cyclohexanone + Oxygen + NADPH + H+ <=> epsilon-Caprolactone + NADP+ + H2O [EC 1.14.13.22]. Catalysed by cyclohexanone monooxygenase (chnB, K03379).
* epsilon-Caprolactone => 6-Hydroxyhexanoic acid. Reaction R03751: epsilon-Caprolactone + H2O <=> 6-Hydroxyhexanoic acid [EC 3.1.1.17, 3.1.1.83]. Catalysed by gluconolactonase (gnl, RGN, K01053); epsilon-lactone hydrolase (mlhB, chnC, K14731).
* 6-Hydroxyhexanoic acid => Adipate semialdehyde. Reaction R05231: 6-Hydroxyhexanoic acid + NADP+ <=> Adipate semialdehyde + NADPH + H+ [EC 1.1.1.2]. Catalysed by alcohol dehydrogenase (NADP+) (AKR1A1, adh, K00002).
* Adipate semialdehyde => Adipate. Reaction R05099: Adipate semialdehyde + NADP+ + H2O <=> Adipate + NADPH + H+ [EC 1.2.1.4, 1.2.1.63]. Catalysed by NADP-dependent aldehyde dehydrogenase (aldH, K14519).
* Links Adipate and Adipyl-CoA. Reaction R06944: Adipate + CoA + ATP <=> Adipyl-CoA + AMP + Diphosphate [EC 6.2.1.-].
* 6-Hydroxyhexanoic acid => Adipate semialdehyde. Reaction R05283: 6-Hydroxyhexanoic acid + NAD+ <=> Adipate semialdehyde + NADH + H+ [EC 1.1.1.258]. Catalysed by 6-hydroxyhexanoate dehydrogenase (chnD, K19961).
* 4-Hydroxyphenylacetate => 3,4-Dihydroxyphenylacetate. Reaction R02698: 4-Hydroxyphenylacetate + Oxygen + NADH + H+ <=> 3,4-Dihydroxyphenylacetate + NAD+ + H2O [EC 1.14.14.9]. Catalysed by 4-hydroxyphenylacetate 3-monooxygenase (hpaB, K00483); flavin reductase (NADH) (hpaC, K00484); anthranilate 3-monooxygenase (FAD) / 4-hydroxyphenylacetate 3-monooxygenase (K16901).
* 3,4-Dihydroxy-9,10-secoandrosta-1,3,5(10)-triene-9,17-dione => 3-Hydroxy-5,9,17-trioxo-4,5:9,10-disecoandrosta-1(10),2-dien-4-oate. Reaction R04597: 3,4-Dihydroxy-9,10-secoandrosta-1,3,5(10)-triene-9,17-dione + Oxygen <=> 3-Hydroxy-5,9,17-trioxo-4,5:9,10-disecoandrosta-1(10),2-dien-4-oate [EC 1.13.11.25]. Catalysed by 3,4-dihydroxy-9,10-secoandrosta-1,3,5(10)-triene-9,17-dione 4,5-dioxygenase (hsaC, K16049).
* 3-Hydroxy-5,9,17-trioxo-4,5:9,10-disecoandrosta-1(10),2-dien-4-oate => 3-[(3aS,4S,7aS)-7a-Methyl-1,5-dioxo-octahydro-1H-inden-4-yl]propanoate. Reaction R09883: 3-Hydroxy-5,9,17-trioxo-4,5:9,10-disecoandrosta-1(10),2-dien-4-oate + H2O <=> 3-[(3aS,4S,7aS)-7a-Methyl-1,5-dioxo-octahydro-1H-inden-4-yl]propanoate + (2Z,4Z)-2-Hydroxyhexa-2,4-dienoate [EC 3.7.1.17]. Catalysed by 4,5:9,10-diseco-3-hydroxy-5,9,17-trioxoandrosta-1(10),2-diene-4-oate hydrolase (hsaD, K16050).
* Toluene-4-sulfonate => 4-Sulfobenzyl alcohol. Reaction R05281: Toluene-4-sulfonate + Oxygen + NADH + H+ <=> 4-Sulfobenzyl alcohol + NAD+ + H2O [EC 1.14.13.-]. Catalysed by p-toluenesulfonate methyl-monooxygenase oxygenase component TsaM (tsaM, K15768); p-toluenesulfonate methyl-monooxygenase reductase component TsaB (tsaB, K15769).
* Links 4-Sulfobenzyl alcohol and 4-Sulfobenzaldehyde. Reaction R05271: 4-Sulfobenzyl alcohol + NAD+ <=> 4-Sulfobenzaldehyde + NADH + H+ [EC 1.1.1.257]. Enzyme: 4-(hydroxymethyl)benzenesulfonate dehydrogenase.
* Links 4-Sulfobenzaldehyde and 4-Sulfobenzoate. Reaction R05272: 4-Sulfobenzaldehyde + NAD+ + H2O <=> 4-Sulfobenzoate + NADH + H+ [EC 1.2.1.62]. Enzyme: 4-formylbenzenesulfonate dehydrogenase.
* Links Styrene and Styrene-cis-2,3-dihydrodiol. Reaction R05417: Styrene + Oxygen + NADH + H+ <=> Styrene-cis-2,3-dihydrodiol + NAD+ [EC 1.14.12.-].
* Styrene-cis-2,3-dihydrodiol => 3-Vinylcatechol. Reaction R05354: Styrene-cis-2,3-dihydrodiol + NAD+ <=> 3-Vinylcatechol + NADH + H+ [EC 1.3.1.19]. Catalysed by cis-1,2-dihydrobenzene-1,2-diol/chlorobenzene dihydrodiol dehydrogenase (todD, tcbB, K16269).
* 3-Vinylcatechol => 2-Hydroxy-6-oxoocta-2,4,7-trienoate. Reaction R05404: 3-Vinylcatechol + Oxygen <=> 2-Hydroxy-6-oxoocta-2,4,7-trienoate [EC 1.13.11.2]. Catalysed by catechol 2,3-dioxygenase (dmpB, xylE, K00446); catechol 2,3-dioxygenase (catE, K07104).
* 2-Hydroxy-6-oxoocta-2,4,7-trienoate => Acrylic acid + 2-Hydroxy-2,4-pentadienoate. Reaction R05362: 2-Hydroxy-6-oxoocta-2,4,7-trienoate + H2O <=> 2-Hydroxy-2,4-pentadienoate + Acrylic acid [EC 3.7.1.9]. Catalysed by 2-hydroxymuconate-semialdehyde hydrolase (dmpD, xylF, K10216).
* 2,4-Dichlorophenoxyacetate => 2,4-Dichlorophenol. Reaction R05419: 2,4-Dichlorophenoxyacetate + 2-Oxoglutarate + Oxygen <=> 2,4-Dichlorophenol + Glyoxylate + Succinate + CO2 [EC 1.14.11.-]. Catalysed by 2,4-dichlorophenoxyacetate dioxygenase (tfdA, K06912).
* 2,4-Dichlorophenol => 3,5-Dichlorocatechol. Reaction R03997: 2,4-Dichlorophenol + Oxygen + NADPH + H+ <=> 3,5-Dichlorocatechol + NADP+ + H2O [EC 1.14.13.20]. Catalysed by 2,4-dichlorophenol 6-monooxygenase (tfdB, K10676).
* 1,4-Dichlorobenzene => 3,6-Dichloro-cis-1,2-dihydroxycyclohexa-3,5-diene. Reaction R05429: 1,4-Dichlorobenzene + Oxygen + NADH + H+ <=> 3,6-Dichloro-cis-1,2-dihydroxycyclohexa-3,5-diene + NAD+ [EC 1.14.12.26]. Catalysed by benzene/toluene/chlorobenzene dioxygenase subunit alpha (todC1, bedC1, K03268); benzene/toluene/chlorobenzene dioxygenase subunit beta (todC2, bedC2, K16268); benzene/toluene/chlorobenzene dioxygenase ferredoxin component (todB, tcbAc, K18089); benzene/toluene/chlorobenzene dioxygenase ferredoxin reductase component (todA, tcbAd, K18090).
* 3,6-Dichloro-cis-1,2-dihydroxycyclohexa-3,5-diene => 3,6-Dichlorocatechol. Reaction R05397: 3,6-Dichloro-cis-1,2-dihydroxycyclohexa-3,5-diene + NAD+ <=> 3,6-Dichlorocatechol + NADH + H+ [EC 1.3.1.119]. Catalysed by cis-1,2-dihydrobenzene-1,2-diol/chlorobenzene dihydrodiol dehydrogenase (todD, tcbB, K16269).
* Dibenzofuran => 2,2',3-Trihydroxybiphenyl. Reaction R05434: Dibenzofuran + Oxygen + NADH + H+ <=> 2,2',3-Trihydroxybiphenyl + NAD+ [EC 1.14.12.-]. Catalysed by dibenzofuran dioxygenase subunit alpha (dbfA1, K14599); dibenzofuran dioxygenase subunit beta (dbfA2, K14600); dibenzofuran dioxygenase subunit alpha (dxnA1, K22715); dibenzofuran dioxygenase subunit beta (dxnA2, K22716).
* 2,2',3-Trihydroxybiphenyl => 2-Hydroxy-6-oxo-6-(2-hydroxyphenyl)-hexa-2,4-dienoate. Reaction R05411: 2,2',3-Trihydroxybiphenyl + Oxygen <=> 2-Hydroxy-6-oxo-6-(2-hydroxyphenyl)-hexa-2,4-dienoate [EC 1.13.11.-]. Catalysed by 2,2',3-trihydroxybiphenyl dioxygenase (dbfB, K15749).
